Regulon: Lysine regulon
Species: Shewanella oneidensis MR-1
Database: RegPrecise 3
Biological process: Lysine biosynthesis
Effector: Lysine
Regulator family: RF00168
Regulog: Lysine - Shewanellaceae
Regulator type: RNA regulatory element
Size: 5 genes in 3 operons
Method: comparative genomics reconstruction; positions are relative to the first gene's start codon

Regulated operons:
- lysW-lysW. Element: TCTTAGAAGTAGAGA... at -277 (score 108.9). Genes: lysW (SO_3142.3): Predicted lysine transporter, NhaC family; lysW (SO_3142.2): Predicted lysine transporter, NhaC family.
- lysW. Element: CTTTAAGTAGAGGCG... at -257 (score 124.3). Genes: lysW (SO_1007): Predicted lysine transporter, NhaC family.
- lysC-dapA. Element: AAGGAACAGAAGAGG... at -319 (score 84.2). Genes: lysC (SO_3986): Aspartokinase (EC 2.7.2.4); dapA (SO_3985): Dihydrodipicolinate synthase (EC 4.2.1.52).
